MNXR166060: alanine--oxo-acid transaminase

Reaction: L-alanine + a 2-oxocarboxylate = pyruvate + an L-alpha-amino acid
Not balanced or not checked.
Compounds:
- L-alanine (MNXM1105732; chebi:57972), C3H7NO2, charge 0, SMILES C[C@H]([NH3+])C(=O)[O-]
- a 2-oxocarboxylate (MNXM730322; chebi:35179), C2O3*, charge -1, SMILES [*]C(=O)C(=O)[O-]
- pyruvate (MNXM23; chebi:15361), C3H3O3, charge -1, SMILES CC(=O)C(=O)[O-]
- an L-alpha-amino acid (MNXM381; chebi:59869), C2H4NO2*, charge 0, SMILES [*][C@H]([NH3+])C(=O)[O-]
EC numbers: 2.6.1.12 (alanine--oxo-acid transaminase)

The same reaction in each source database:
- Rhea 19953: a 2-oxocarboxylate + L-alanine = an L-alpha-amino acid + pyruvate
